Pathway: lipoprotein biosynthesis (diacylglyceryl transfer)
Organism: Lactobacillus johnsonii (strain CNCM I-12250 / La1 / NCC 533)

Class: Protein modification

Member: Phosphatidylglycerol--prolipoprotein diacylglyceryl transferase, gene lgt (LJ_0850), UniProt P60971, EC 2.5.1.145
  L-cysteinyl-[prolipoprotein] + a 1,2-diacyl-sn-glycero-3-phospho-(1'-sn-glycerol) = an S-1,2-diacyl-sn-glyceryl-L-cysteinyl-[prolipoprotein] + sn-glycerol 1-phosphate + H(+) [RHEA:56712]
  Location: Cell membrane; Multi-pass membrane protein
  Function: Catalyzes the transfer of the diacylglyceryl group from phosphatidylglycerol to the sulfhydryl group of the N-terminal cysteine of a prolipoprotein, the first step in the formation of mature lipoproteins.
  Evidence for the pathway: by sequence model
